DDT degradation

ModelSEED model template for mycobacteria. Each reaction is followed by the functional roles that bring it into a model.

DDT <=> H+ + Cl- + DDE (rxn03116; conditional)
O2 + DDE <=> 1,1-Dichloro-2-(dihydroxy-4'-chlorophenyl)-2-(4'- chlorophenyl)ethylene (rxn03772; gapfilling)
O2 + 1,1-Dichloro-2-(dihydroxy-4'-chlorophenyl)-2-(4'- chlorophenyl)ethylene <=> H+ + 6-Oxo-2-hydroxy-7-(4'-chlorophenyl)-3,8,8-trichloroocta-2E,4E,7E- trienoate (rxn03569; gapfilling)
H2O + 6-Oxo-2-hydroxy-7-(4'-chlorophenyl)-3,8,8-trichloroocta-2E,4E,7E- trienoate <=> H+ + 2-(4'-Chlorophenyl)-3,3-dichloropropenoate + 2-Hydroxy-3-chloropenta-2,4-dienoate (rxn06905; conditional)
NAD + cis-2,3-Dihydrodiol DDT <=> NADH + H+ + 2,3-Dihydroxy DDT (rxn03567; conditional)
NADP + cis-2,3-Dihydrodiol DDT <=> NADPH + H+ + 2,3-Dihydroxy DDT (rxn03568; conditional)
O2 + 2,3-Dihydroxy DDT <=> H+ + 6-Oxo-2-hydroxy-7-(4'-chlorophenyl)-3,8,8,8-tetrachloroocta-2E,4E- dienoate (rxn03570; gapfilling)
CO2 + DDM <=> H+ + DDA (rxn03677; conditional)
DDD <=> H+ + Cl- + DDMU (rxn03685; conditional)
DDMS <=> H+ + Cl- + DDNU (rxn03686; conditional)
DDOH <=> H2O + DDNU (rxn03775; gapfilling)
H2O + DDMS <=> H+ + Cl- + DDOH (rxn03774; gapfilling)